Peptidoglycan biosynthesis in Rhodopseudomonas palustris (strain BisB18)

Class: Cell wall biogenesis

Member: D-alanine--D-alanine ligase, gene ddl (RPC_3301), UniProt Q211U3, EC 6.3.2.4
  2 D-alanine + ATP = D-alanyl-D-alanine + ADP + phosphate + H(+) [RHEA:11224]
  Cofactors: Mg(2+), Mn(2+)
  Location: Cytoplasm
  Function: Cell wall formation.
  Evidence for the pathway: by sequence model
Member: Phospho-N-acetylmuramoyl-pentapeptide-transferase, gene mraY (RPC_2191), UniProt Q216E1, EC 2.7.8.13
  UDP-N-acetyl-alpha-D-muramoyl-L-alanyl-gamma-D-glutamyl-meso-2,6-diaminopimeloyl-D-alanyl-D-alanine + di-trans,octa-cis-undecaprenyl phosphate = di-trans,octa-cis-undecaprenyl diphospho-N-acetyl-alpha-D-muramoyl-L-alanyl-D-glutamyl-meso-2,6-diaminopimeloyl-D-alanyl-D-alanine + UMP [RHEA:28386]
  Cofactors: Mg(2+)
  Location: Cell inner membrane; Multi-pass membrane protein
  Evidence for the pathway: by sequence model
Member: UDP-N-acetylglucosamine 1-carboxyvinyltransferase, gene murA (RPC_4418), UniProt Q20Y45, EC 2.5.1.7
  phosphoenolpyruvate + UDP-N-acetyl-alpha-D-glucosamine = UDP-N-acetyl-3-O-(1-carboxyvinyl)-alpha-D-glucosamine + phosphate [RHEA:18681]
  Location: Cytoplasm
  Function: Cell wall formation. Adds enolpyruvyl to UDP-N-acetylglucosamine.
  Evidence for the pathway: by sequence model
Member: UDP-N-acetylenolpyruvoylglucosamine reductase, gene murB (RPC_3304), UniProt Q211U0, EC 1.3.1.98
  UDP-N-acetyl-alpha-D-muramate + NADP(+) = UDP-N-acetyl-3-O-(1-carboxyvinyl)-alpha-D-glucosamine + NADPH + H(+) [RHEA:12248]
  Cofactors: FAD
  Location: Cytoplasm
  Function: Cell wall formation.
  Evidence for the pathway: by sequence model
Member: UDP-N-acetylmuramate--L-alanine ligase, gene murC (RPC_3305), UniProt Q211T9, EC 6.3.2.8
  UDP-N-acetyl-alpha-D-muramate + L-alanine + ATP = UDP-N-acetyl-alpha-D-muramoyl-L-alanine + ADP + phosphate + H(+) [RHEA:23372]
  Location: Cytoplasm
  Evidence for the pathway: by sequence model
Member: UDP-N-acetylmuramoylalanine--D-glutamate ligase, gene murD (RPC_2192), UniProt Q216E0, EC 6.3.2.9
  UDP-N-acetyl-alpha-D-muramoyl-L-alanine + D-glutamate + ATP = UDP-N-acetyl-alpha-D-muramoyl-L-alanyl-D-glutamate + ADP + phosphate + H(+) [RHEA:16429]
  Location: Cytoplasm
  Evidence for the pathway: by sequence model
Member: UDP-N-acetylglucosamine--N-acetylmuramyl-(pentapeptide) pyrophosphoryl-undecaprenol N-acetylglucosamine transferase, gene murG (RPC_3306), UniProt Q211T8, EC 2.4.1.227
  di-trans,octa-cis-undecaprenyl diphospho-N-acetyl-alpha-D-muramoyl-L-alanyl-D-glutamyl-meso-2,6-diaminopimeloyl-D-alanyl-D-alanine + UDP-N-acetyl-alpha-D-glucosamine = di-trans,octa-cis-undecaprenyl diphospho-[N-acetyl-alpha-D-glucosaminyl-(1->4)]-N-acetyl-alpha-D-muramoyl-L-alanyl-D-glutamyl-meso-2,6-diaminopimeloyl-D-alanyl-D-alanine + UDP + H(+) [RHEA:31227]
  Location: Cell inner membrane; Peripheral membrane protein; Cytoplasmic side
  Evidence for the pathway: by sequence model
